Progesterone
Oryctolagus cuniculus, Comparative Toxicogenomics Database, MeSH D011374

Progesterone affects the expression of mRNA alternative form:
- HLTF (PMID 18631131)

Progesterone affects the expression of protein alternative form:
- HLTF (PMID 18631131)

Progesterone results in increased expression of mRNA:
- HLTF (PMID 18631131)

Progesterone results in increased expression of protein:
- HLTF (PMID 18631131)

Progesterone binds to protein:
- PGR (PMID 18060946)

Interactions in context:
- AKR1C18 protein results in increased metabolism of Progesterone (PMID 8446108)
- Progesterone promotes the reaction [HLTF protein binds to EGR1 protein] (PMID 18631131)
- Progesterone promotes the reaction [[HLTF protein binds to HLTF promoter] promotes the reaction [EGR1 protein binds to HLTF promoter]] (PMID 18631131)
- Progesterone promotes the reaction [[HLTF protein co-treated with REL protein co-treated with EGR1 protein] binds to HLTF promoter] (PMID 18631131)
- Diglycerides affects the reaction [[GNRH1 protein binds to and results in increased activity of GNRHR protein] which results in decreased chemical synthesis of Progesterone] (PMID 20880984)
- Dinoprost affects the reaction [[GNRH1 protein binds to and results in increased activity of GNRHR protein] which results in decreased chemical synthesis of Progesterone] (PMID 20880984)
- GNRH1 protein results in decreased chemical synthesis of Progesterone (PMID 20880984)
- Inositol 1,4,5-Trisphosphate affects the reaction [[GNRH1 protein binds to and results in increased activity of GNRHR protein] which results in decreased chemical synthesis of Progesterone] (PMID 20880984)
- PTGS2 protein affects the reaction [[GNRH1 protein binds to and results in increased activity of GNRHR protein] which results in decreased chemical synthesis of Progesterone] (PMID 20880984)
- Progesterone promotes the reaction [HLTF protein binds to HLTF promoter] (PMID 18631131, 18631131)
- Progesterone promotes the reaction [[HLTF protein binds to HLTF promoter] which results in increased expression of HLTF mRNA] (PMID 18631131, 18631131, 18631131)
- Progesterone promotes the reaction [HLTF protein binds to REL protein] (PMID 18631131)
- REL protein inhibits the reaction [Progesterone results in increased expression of HLTF mRNA] (PMID 18631131)
- POMC protein affects the abundance of Progesterone (PMID 21466837)
